Curated chemical-gene interactions, Comparative Toxicogenomics Database
Organism: Homo sapiens

Interactions in context:
- CYP2A6 protein results in increased metabolism of the compound (PMID 10616189)
- the compound inhibits the reaction [CYP2A6 protein results in increased chemical synthesis of 7-hydroxycoumarin] (PMID 10616189)
- the compound inhibits the reaction [CYP2A6 protein results in increased hydroxylation of coumarin] (PMID 10616189)
- CYP2E1 protein affects the metabolism of the compound (PMID 2655891)
- CYP2E1 protein results in increased metabolism of the compound (PMID 10616189)
- the compound binds to and results in decreased activity of POLH protein (PMID 35239327)

Effects on cell and tissue processes:
- the compound affects DNA replication (PMID 35239327)
- [the compound binds to and results in decreased activity of POLH protein] which affects DNA replication (PMID 35239327)
- [Methoxsalen results in decreased xenobiotic metabolic process] which results in decreased metabolism of the compound, in Microsomes, Liver (PMID 10616189)

Compound: nitrosobenzylmethylamine (MeSH C014707)
